Comparative phenotypic and transcriptomic analyses unravel conserved and distinct mechanisms underlying shade avoidance syndrome in Brassicaceae vegetables
Comparative phenotypic and transcriptomic analyses unravel conserved and distinct mechanisms underlying shade avoidance syndrome in Brassicaceae vegetables. Nguyen Hoai Nguyen, et al. BMC Genomics. 2021;22:760. PMC8546956, F7

Biosynthesis of anthocyanins and glucosinolates in three Brassicaceae vegetables under shade. a Schematic pathway of anthocyanins biosynthesis and the expression of genes (CHS and CHI) involved in this pathway in response to shade treatments (1 and 6 h). b Schematic pathway of glucosinolates biosynthesis and the expression of genes (IPMI2, CYP79B2, CYP83A1, SUR1, and UGT74B1) involved in this pathway in response to shade treatments (1 and 6 h). CS, Choy Sum; KL, Kai Lan; PC, Pak Choy; CHS, chalcone synthase; CHI, chalcone isomerase; IPMI2, isopropylmalate isomerase 2; CYP79B2, cytochrome p450 79B2; CYP83A1, cytochrome p450 83A1; SUR1, superroot 1; UGT74B1, UDP-glucosyltransferase 74B1. c A graphical overview indicates the general and distinguished SAS in three Brassicaceae vegetables. This highlights that auxin, BR, and ethylene function as common SAS hormones in these vegetables. In addition, Kai Lan also activates its unique auxin-related genes while Pak Choy quickly induces GA-signaling genes in response to shade. HFR1, LONG HYPOCOTYL IN FAR-RED 1; KDR, KIDARI. Scale bar color corresponds to row Z-score

Possible Homo sapiens genes, matched automatically to the figure's text: CS, KL, PC, CHIA, KDR
